# N-sulfoglucosamine sulfohydrolase
KEGG ortholog K01565
Symbol: SGSH
EC: 3.10.1.1

Reactions catalysed
- G13036 + H2O <=> G13037 + Sulfate (R07814)

Pathways
- Glycosaminoglycan degradation (map00531)
- Metabolic pathways (map01100)
- Lysosome (map04142)

Modules
- Heparan sulfate degradation (M00078)

Diseases
- Mucopolysaccharidosis type III (H00130)
- Mucopolysaccharidosis (H00421)

Functional classification
- Enzymes > 3. Hydrolases > 3.10  Acting on sulfur-nitrogen bonds > 3.10.1  Acting on sulfur-nitrogen bonds (only sub-subclass identified to date) > 3.10.1.1  N-sulfoglucosamine sulfohydrolase

Genes in model organisms
- Homo sapiens (human): SGSH
- Mus musculus (house mouse): Sgsh
- Drosophila melanogaster (fruit fly): Sgsh
- Rattus norvegicus (rat): Sgsh
- Danio rerio (zebrafish): sgsh

Cross-references
- GO: 0016250

References
- Scott HS et al. Cloning of the sulphamidase gene and identification of mutations in Sanfilippo A syndrome. Nat Genet 11:465-7 (1995) PMID:7493035
